Relations of Homo sapiens BMS1P18 in Comparative Toxicogenomics Database, through Pathway Commons

BMS1P18 is affected by valproic acid [PMID 28853863, 29201983].